MNXR121013: chloroethylene,NADH:oxygen oxidoreductase

Reaction: NADH (MNXM10) + H(+) (MNXM1) + chloroethene (MNXM732238) + O2 (MNXM735438) = chloroethylene oxide (MNXM3808) + NAD(+) (MNXM8) + H2O (WATER)
Mass and charge balanced.
EC numbers: 1.14.13.69 (alkene monooxygenase)

The same reaction in each source database:
- KEGG R11901 (chloroethylene,NADH:oxygen oxidoreductase): Vinyl chloride + NADH + H+ + Oxygen <=> Chloroethylene oxide + NAD+ + H2O
- MetaCyc RXN-17581: chloroethene + dioxygen + NADH + H+ => chlorooxirane + H2O + NAD+
- ModelSEED rxn42420: NADH + O2 + H+ + Chloroethylene = H2O + NAD + Chloroethylene oxide
